# Dynein-1 complex, variant 5
Organism: Homo sapiens
Complex Portal accession: CPX-26371
Assembly: Heterododecamer

Multi-protein molecular motor. Dynein-1 is one of three major classes of dynein, which share a conserved motor domain that couples ATP hydrolysis with conformational changes to power intracellular retrograde movement of cargoes including vesicles and organelles along microtubules within the cytoplasm. Mutations in DYNC1H1 have been implicated in neurological disorders including an axonal form of Charcot-Marie-Tooth disease.

Properties: Roughly around 1.4MDa, Dynein-1 is composed of 12 copies of six different proteins in humans. Dynein-1 is typically composed of three types of light chains (LC) commonly shared between dyneins, and three chains specific to dynein-1, which includes the force-generating motor-domain-containing heavy chains DYNC1H1 with a ring of six ATPases associated with diverse cellular activities (AAA+) modules. The other components arise from a pool of two LC-intermediates, DYNC1LI1/2, four LCs DYNLRB1/2, DYNLL1/2, DYNLT1/3, and two different intermediate chains (ICs), DYNC1I1 and DYNC1I2. The Light ICs serve as a major binding interface for cargo-adaptor proteins, the ICs interact with dynactin (CPX-26352) while the LCs are reported to bind to distinct cargo protein subsets to create diversity in cargo-dynein interactions.

Gene Ontology: motor activity activator activity (GO:0140660); minus-end-directed microtubule motor activity (GO:0008569); positive regulation of intracellular transport (GO:0032388); male germ cell nucleus (GO:0001673); motor activity (GO:0003774); cytoplasmic dynein complex (GO:0005868)

Components:
1. DYNC1I1 (Cytoplasmic dynein 1 intermediate chain 1, UniProt O14576), 2 copies
2. DYNC1LI2 (Cytoplasmic dynein 1 light intermediate chain 2, UniProt O43237), 2 copies
3. DYNLL1 (Dynein light chain 1, cytoplasmic, UniProt P63167), 2 copies
4. DYNLT1 (Dynein light chain Tctex-type 1, UniProt P63172), 2 copies
5. DYNC1H1 (Cytoplasmic dynein 1 heavy chain 1, UniProt Q14204), 2 copies
6. DYNLRB2 (Dynein light chain roadblock-type 2, UniProt Q8TF09), 2 copies

Disease: CHARCOT-MARIE-TOOTH DISEASE, AXONAL, TYPE 2O [MIM:614228; MONDO:0018993]: An axonal form of Charcot-Marie-Tooth disease, a disorder of the peripheral nervous system, characterized by progressive weakness and atrophy, initially of the peroneal muscles and later of the distal muscles of the arms. Charcot-Marie-Tooth disease is classified in two main groups on the basis of electrophysiologic properties and histopathology: primary peripheral demyelinating neuropathies (designated CMT1 when they are dominantly inherited) and primary peripheral axonal neuropathies (CMT2). Neuropathies of the CMT2 group are characterized by signs of axonal degeneration in the absence of obvious myelin alterations, normal or slightly reduced nerve conduction velocities, and progressive distal muscle weakness and atrophy.
PDB structures: 5OWO, 6F1V
Evidence: biological system reconstruction evidence based on paralogy evidence used in manual assertion (ECO:0005546)
References: PMID 24986880, PMID 29662141, PMID 33957056, PMID 30016153, PMID 35006274